GNMT (glycine N-methyltransferase)
Signalling relations curated in SPIKE. Organism: Homo sapiens.

Interacts with: ARRB1 (IP) [PMID 16189514]; ARR3 (IP) [PMID 16189514]; PLEKHF2 (IP) [PMID 16189514]; NUDT18 (Y2H) [PMID 16189514, 17145710]; NIF3L1 (IP) [PMID 16189514, 16713569]; GNMT (Y2H) [PMID 16189514]; GNMT (Y2H) [PMID 16189514]